Photosystem I

Organism: Arabidopsis thaliana

Reactions catalysed
plastocyanin => Electron
4 plastocyanin => 4 plastocyanin + 4 Electron
4 oxidized ferredoxin [iron-sulfur] cluster + 4 Electron => 4 reduced ferredoxin [iron-sulfur] cluster

Subunits
photosystem I P700 chlorophyll a apoprotein A1 (psaA, UniProt P56766), EC 1.97.1.12. Photosystem I P700 chlorophyll a apoprotein A1 (PsaA) along with PsaB bind P700, the primary electron donor of photosystem I (PSI), as well as the electron acceptors A0, A1 and FX (Uniprot ID: P56766).
photosystem I P700 chlorophyll a apoprotein A2 (psaB, UniProt P56767), EC 1.97.1.12. Photosystem I P700 chlorophyll a apoprotein A2 (PsaB) along with PsaA bind P700, the primary electron donor of photosystem I (PSI), as well as the electron acceptors A0, A1 and FX (Uniprot ID: P56767).
photosystem I subunit VII (psaC, UniProt P62090), EC 1.97.1.12. Photosystem I subunit VII is an poprotein for the two 4Fe-4S centers FA and FB of photosystem I (PSI); essential for photochemical activity. FB is the terminal electron acceptor of PSI, donating electrons to ferredoxin. The C-terminus interacts with PsaA/B/D and helps assemble the protein into the PSI complex. Required for binding of PsaD and PsaE to PSI (Uniprot ID: P62090).
photosystem I subunit II-I (psaD1, UniProt Q9S7H1). Photosystem I subunit II forms complexes with ferredoxin and ferredoxin-oxidoreductase in the photosystem I (PSI) reaction center. It interacts interacts strongly with and plays an important function in the docking of ferredoxin as well as binding tightly to PsaC (Uniprot ID: Q9S7H1). In Arabidopsis thaliana, photosystem I subunit II is encoded by two genes (psaD1, psaD2).
photosystem I subunit IV A (psaE1, UniProt Q9S831). Photosystem I subunit IV stabilizes the interaction between PsaC and the PSI core, assists the docking of ferredoxin to PSI, and interacts with ferredoxin-NADP oxidoreductase (Uniprot ID: Q9S831).
photosystem I subunit III (psaF, UniProt Q9SHE8). Photosystem I subunit III participates in efficiency of electron transfer from plastocyanin to P700. This plastocyanin-docking protein contributes to the specific association of plastocyanin to PSI (Uniprot ID: Q9SHE8).
photosystem I subunit V (psaG, UniProt Q9S7N7). Photosystem I subunit V, together with PsaK, make up the LHCI-binding proteins. It is involved in LHCI-680 binding and partakes in the interaction between LHCI and the photosystem I (PSI) core. It also functions to stabilize the peripheral antenna, and plays a role in PSI regulation.
photosystem I subunit VI-1 (psaH1, UniProt Q9SUI6). Photosystem I subunit VI is necessary for state transitions in photosynthesis and plays a possible role in docking the LHC I antenna complex to the core complex (Uniprot ID: Q9SUI6). In Arabidopsis thaliana, it is encoded by two genes (psaH1, psaH2).
photosystem I subunit VIII (psaI, UniProt P56768). Photosystem I subunit VIII may help in the organization of the PsaL subunit (Uniprot ID: P56768).
photosystem I subunit IX (psaJ, UniProt P56769). Photosystem I subunit IX may help in the organization of the PsaE and PsaF subunits (Uniprot ID: P56769).
photosystem I subunit X (psaK, UniProt Q9SUI5). Photosystem I subunit X is located at the photosystem I (PSI) periphery. It may play a role in the interaction of PSI with its external antenna system LHCI. The protein coordinates two chlorophylls and interacts with carotenoids.
photosystem I subunit XI (psaL, UniProt Q9SUI4). Photosystem I subunit XI plays a role in stabilizing PsaH.
photosystem I reaction center subunit N (psaN, UniProt P49107). Photosystem I reaction center subunit N may function in mediating the binding of the antenna complexes to the PSI reaction center and core antenna. It plays an important role in docking plastocyanin to the PSI complex. It does not bind pigments. (Uniprot ID: P49107)
photosystem I subunit O (psaO, UniProt Q949Q5). Photosystem I subunit O is involved in the balancing of excitation energy between the two photosystems I (PSI) and II (PSII) (Uniprot ID: Q949Q5). It also plays a role in the interaction with light-harvesting complex II.